EC 3.4.21.59: Tryptase (BRENDA) (part 2 of 5)
Reaction: Preferential cleavage: Arg-/-, Lys-/-, but with additional information restricted specificity than trypsin

Lohi, J.; Harvima, I.; Keski-Oja, J. Pericellular substrates of human mast cell tryptase: 72,000 dalton gelatinase and fibronectin (1992), J. Cell. Biochem., 50, 337-349.
Organisms: Homo sapiens
Substrates and products: Fibronectin + H2O -> ?; Gelatinase + H2O -> ? (digestion of the 72000 MW form to a 62000 MW form)
Inhibitors (-): Aprotinin (not); Soybean trypsin inhibitor (not)
Source tissue: mast cell

Butterfield, J.H.; Weiler, D.A.; Hunt, L.W.; Wynn, S.R.; Roche, P.C. Purification of tryptase from a human mast cell line (1990), J. Leukocyte Biol., 47, 409-419.
Organisms: Homo sapiens
Substrates and products: Tosyl-Arg methyl ester + H2O -> ?
Inhibitors (-): Aprotinin (not); benzamidine (not); Dansyl-L-glutamyl-glycyl-L-arginine chloromethyl ketone; HCl; HgCl2; leupeptin; lima bean trypsin inhibitor; ovomucoid inhibitor; plasma (human); N-tosyl-L-Lys chloromethyl ketone; PMSF; Soybean trypsin inhibitor (not)
Source tissue: mast cell (cell line HMC-1 obtained from a patient with mast cell leukemia)
Subunits: x * 32000 + x * 35000, human cell line HMC-1, SDS-PAGE
Molecular weight: 32000 Da (x * 32000 + x * 35000, human cell line HMC-1, SDS-PAGE); 35000 Da (x * 32000 + x * 35000, human cell line HMC-1, SDS-PAGE); 150000 Da (human mast cell line HMC-1, molecular sieve HPLC)
pH optimum: 8.5

Millner, J.S.; Westin, E.H.; Schwartz, L.B. Cloning and characterization of complementary DNA for human tryptase (1989), J. Clin. Invest., 84, 1188-1195.
Organisms: Homo sapiens
Source tissue: mast cell

Cregar, L.; Elrod, K.C.; Putnam, D.; Moore, W.R. Neutrophil myeloperoxidase is a potent and selective inhibitor of mast cell tryptase (1999), Arch. Biochem. Biophys., 366, 125-130.
Organisms: Homo sapiens
Protein: human
Inhibitors (-): neutrophil myeloperoxidase (important component of the neutrophil response to microbial infection, high concentrations of heparin can prevent the inhibition of tryptase by MPO)
Localisation: secretory granule
Stability: stabilized by heparin proteoglycans
Application: medicine (potent and selective inhibitor of tryptase will be an essential tool to determine the role of tryptase in inflammation and other processes, tryptase plays a role in asthma and other allergic and inflammatory skin diseases like psoriasis and atopic dermatitis)
Names used: Mast cell tryptase

Hallgren, J.; Estrada, S.; Karlson, U.; Alving, K.; Pejler, G. Heparin antagonists are potent inhibitors of mast cell tryptase (2001), Biochemistry, 40, 7342-7349.
Organisms: Homo sapiens, Mus musculus
Protein: mouse [Mus musculus]
Substrates and products: D-Ile-Pro-Arg-p-nitroanilide + H2O -> ? [Homo sapiens]; N-p-tosyl-Gly-Pro-Lys-p-nitroanilide + H2O -> ? [Mus musculus, Homo sapiens]
Inhibitors (-): APC-366 (low molecular weight active site-directed competitive tryptase inhibitor) [Homo sapiens]; polybrene (heparin antagonist, potent inhibitor, noncompetitive inhibition) [Homo sapiens]; polybrene (heparin antagonist, potent inhibitor, noncompetitive inhibition, recombinant tryptase) [Mus musculus]; protamine (heparin antagonist, potent inhibitor, competitive inhibition) [Homo sapiens]; protamine (heparin antagonist, potent inhibitor, competitive inhibition, recombinant tryptase) [Mus musculus]
Ki: 0.00053 mM for APC-366 (pH 6.0, 25°C, 4 h incubation) [Homo sapiens]; 0.25 mM for APC-366 (pH 6.0, 25°C, 40 min incubation) [Homo sapiens]
KM: 0.19 mM for N-p-tosyl-Gly-Pro-Lys-p-nitroanilide (pH 6.0, 25°C, 1200 ng polybrene) [Mus musculus]; 0.2 mM for N-p-tosyl-Gly-Pro-Lys-p-nitroanilide (pH 6.0, 25°C, 600 ng polybrene) [Mus musculus]; 0.21 mM for N-p-tosyl-Gly-Pro-Lys-p-nitroanilide (pH 6.0, 25°C, 800 ng or 1000 ng polybrene) [Mus musculus]; 0.27 mM for N-p-tosyl-Gly-Pro-Lys-p-nitroanilide (pH 6.0, 25°C) [Mus musculus]; 0.4 mM for D-Ile-Pro-Arg-p-nitroanilide (pH 6.0, 25°C, 60 ng polybrene) [Homo sapiens]; 0.41 mM for N-p-tosyl-Gly-Pro-Lys-p-nitroanilide (pH 6.0, 25°C, 0.001 mg protamine) [Mus musculus]; 0.43 mM for D-Ile-Pro-Arg-p-nitroanilide (pH 6.0, 25°C, 80 ng polybrene) [Homo sapiens]; 0.44 mM for D-Ile-Pro-Arg-p-nitroanilide (pH 6.0, 25°C, 100 ng polybrene) [Homo sapiens]; 0.46 mM for D-Ile-Pro-Arg-p-nitroanilide (pH 6.0, 25°C) [Homo sapiens]; 0.53 mM for N-p-tosyl-Gly-Pro-Lys-p-nitroanilide (pH 6.0, 25°C, 0.0015 mg protamine) [Mus musculus]; 0.64 mM for N-p-tosyl-Gly-Pro-Lys-p-nitroanilide (pH 6.0, 25°C, 0.002 mg protamine) [Mus musculus]; 1.7 mM for D-Ile-Pro-Arg-p-nitroanilide (pH 6.0, 25°C, 100 ng protamine) [Homo sapiens]; 6.7 mM for D-Ile-Pro-Arg-p-nitroanilide (pH 6.0, 25°C, 800 ng protamine) [Homo sapiens]; 7.4 mM for D-Ile-Pro-Arg-p-nitroanilide (pH 6.0, 25°C, 400 ng protamine) [Homo sapiens]; 8.2 mM for D-Ile-Pro-Arg-p-nitroanilide (pH 6.0, 25°C, 200 ng protamine) [Homo sapiens]
kcat: 0.74 s-1 for N-p-tosyl-Gly-Pro-Lys-p-nitroanilide (pH 6.0, 25°C, 1200 ng polybrene) [Mus musculus]; 1.5 s-1 for N-p-tosyl-Gly-Pro-Lys-p-nitroanilide (pH 6.0, 25°C, 1000 ng polybrene) [Mus musculus]; 2.6 s-1 for N-p-tosyl-Gly-Pro-Lys-p-nitroanilide (pH 6.0, 25°C, 800 ng polybrene) [Mus musculus]; 3-6 s-1 for D-Ile-Pro-Arg-p-nitroanilide (pH 6.0, 25°C, 200 ng protamine) [Homo sapiens]; 3.6 s-1 for N-p-tosyl-Gly-Pro-Lys-p-nitroanilide (pH 6.0, 25°C, 600 ng polybrene) [Mus musculus]; 3.9 s-1 for N-p-tosyl-Gly-Pro-Lys-p-nitroanilide (pH 6.0, 25°C, 0.002 mg protamine) [Mus musculus]; 4.3 s-1 for N-p-tosyl-Gly-Pro-Lys-p-nitroanilide (pH 6.0, 25°C) [Mus musculus]; 5 s-1 for D-Ile-Pro-Arg-p-nitroanilide (pH 6.0, 25°C, 150 ng polybrene) [Homo sapiens]; 5.1 s-1 for N-p-tosyl-Gly-Pro-Lys-p-nitroanilide (pH 6.0, 25°C, 0.0015 mg protamine) [Mus musculus]; 5.8 s-1 for N-p-tosyl-Gly-Pro-Lys-p-nitroanilide (pH 6.0, 25°C, 0.001 mg protamine) [Mus musculus]; 6.08 s-1 for N-p-tosyl-Gly-Pro-Lys-p-nitroanilide (pH 6.0, 25°C, 1200 ng polybrene) [Mus musculus]; 8 s-1 for D-Ile-Pro-Arg-p-nitroanilide (pH 6.0, 25°C, 100 ng polybrene) [Homo sapiens]; 9.9 s-1 for D-Ile-Pro-Arg-p-nitroanilide (pH 6.0, 25°C, 80 ng polybrene) [Homo sapiens]; 14 s-1 for D-Ile-Pro-Arg-p-nitroanilide (pH 6.0, 25°C) [Homo sapiens]; 16 s-1 for D-Ile-Pro-Arg-p-nitroanilide (pH 6.0, 25°C, 100 ng protamine) [Homo sapiens]; 17 s-1 for D-Ile-Pro-Arg-p-nitroanilide (pH 6.0, 25°C, 60 ng polybrene) [Homo sapiens]; 26 s-1 for D-Ile-Pro-Arg-p-nitroanilide (pH 6.0, 25°C, 800 ng protamine) [Homo sapiens]; 40 s-1 for D-Ile-Pro-Arg-p-nitroanilide (pH 6.0, 25°C, 400 ng protamine) [Homo sapiens]
Subunits: tetramer [Homo sapiens]
Molecular weight: 200000 Da (gel filtration) [Mus musculus, Homo sapiens]
Stability: stabilized by heparin proteoglycans [Homo sapiens]
Cloning: recombinant tryptase expressed in human 293 cells [Mus musculus]
Purification: recombinant enzyme [Mus musculus]
Application: medicine (heparin antagonists potentially may be used in treatment of mast cell-mediated diseases, potent and selective inhibitor of tryptase will be an essential tool to determine the role of tryptase in inflammation and other processes, tryptase plays a role in asthma and other allergic and inflammatory skin diseases like psoriasis and atopic dermatitis) [Homo sapiens]
Names used: Mast cell tryptase [Mus musculus, Homo sapiens]; mMCP-6 [Mus musculus]; mouse mast cell protease 6 [Mus musculus]

Selwood, T.; Wang, Z.M.; McCaslin, D.R.; Schechter, N.M. Diverse stability and catalytic properties of human tryptase alpha and beta isoforms are mediated by residue differences at the S1 pocket (2002), Biochemistry, 41, 3329-3340.
Organisms: Homo sapiens
Protein: human
Substrates and products: N-carbobenzoxy-GPR-4-nitroanilide + H2O -> ?; Nalpha-benzoyl-L-arginine-p-nitroanilide + H2O -> ?; tosyl-GPK-4-nitroanilide + H2O -> ?; tosyl-GPR-4-nitroanilide + H2O -> ?
Specific activity: specific activity for hydrolysis of model substrates by HAST and rHTs, micromol of nitroanilide min-1/nmol subunit
Variants: D216G (active site variant of rHTalpha); E149T (active site variant of rHTbeta); K192Q (active site variant of rHTalpha); K192Q/D216G (active site variant of rHTalpha)
Subunits: tetramer (4 * 30000, rHTalpha, mutant D216G, SDS-PAGE, recombinant rHTbeta)
Molecular weight: 30000 Da (4 * 30000, rHTalpha, mutant D216G, SDS-PAGE, recombinant rHTbeta); 150000 Da (rHT, gel filtration)
Thermal stability: 25 °C (HST, half-life 24 min, rHtbeta 8.5 min, rHTbeta-E149T 7.5 min, rHTalpha-K192Q-D216G 35 min); 30 °C (HST, half-life 4.3 min, rHtbeta 1.7 min, rHTbeta-E149T 2.3 min, rHTalpha-D216G 385 min, rHTalpha-K192Q-D216G 14 min); 37 °C (HST, half-life 1 min, rHtbeta 0.5 min, rHTbeta-E149T 1.0 min, rHTalpha-D216G 85 min, rHTalpha-K192Q-D216G 1.8 min)
Purification: HST and rHT
Names used: HAST; human tryptase alpha; human tryptase beta; rHT

Erba, F.; Fiorucci, L.; Sommerhoff, C.P.; Coletta, M.; Ascoli, F. Kinetic and thermodynamic analysis of leech-derived tryptase inhibitor interaction with bovine tryptase and bovine trypsin (2000), Biol. Chem., 381, 1117-1122.
Organisms: Bos taurus
Protein: bovine
Substrates and products: t-butyloxycarbonyl-Phe-Ser-Arg-4-methyl-coumarin 7-amide + H2O -> ?
Inhibitors (-): Bovine pancreatic trypsin inhibitor; LDTI (non-competitive inhibitor, derived from Hirudo medicinalis)
KM: 0.043 mM for t-butyloxycarbonyl-Phe-Ser-Arg-4-methyl-coumarin 7-amide (pH 8.0, 30°C)
kcat: 7 s-1 for t-butyloxycarbonyl-Phe-Ser-Arg-4-methyl-coumarin 7-amide (pH 8.0, 30°C)
Localisation: secretory granule
Subunits: oligomer (10 * 35000-38000)
Molecular weight: 360000 Da
Names used: BLCT; bovine liver capsule tryptase; tryptase

Selwood, T.; Elrod, K.C.; Schechter, N.M. Potent bivalent inhibition of human tryptase-beta by a synthetic inhibitor (2003), Biol. Chem., 384, 1605-1611.
Organisms: Homo sapiens
Inhibitors (-): CRA-2059 synthetic inhibitor
Names used: human tryptase-beta
Organism: human

Schaschke, N.; Matschiner, G.; Zettl, F.; Marquardt, U.; Bergner, A.; Bode, W.; Sommerhoff, C.P.; Moroder, L. Bivalent inhibition of human beta-tryptase (2001), Chem. Biol., 8, 313-327.
Organisms: Homo sapiens
Protein: human
Application: medicine (potent and selective inhibitor of tryptase will be an essential tool to determine the role of tryptase in inflammation and other processes, tryptase plays a role in asthma and other allergic and inflammatory skin diseases like psoriasis and atopic dermatitis)
Names used: human beta-tryptase

Chen, Y.; Shiota, M.; Ohuchi, M.; Towatari, T.; Tashiro, J.; Murakami, M.; Yano, M.; Yang, B.; Kido, H. Mast cell tryptase from pig lungs triggers infection by pneumotropic Sendai and influenza A viruses. Purification and characterization (2000), Eur. J. Biochem., 267, 3189-3197.
Organisms: Sus scrofa
Protein: pig
Natural substrates and products: post-translational proteolytic cleavage of the precursors of the fusion glycoproteins of enveloped RNA viruses is indispensable for their fusion activity and infectivity, enzyme triggers infection by pneumotropic Sendai and influenza A viruses by processing
Substrates and products: Ac-Ser-Ile-Gln-Ser-Arg-4-methyl-coumarin 7-amide + H2O -> ? (synthetic substrate, relative activity 51.2%); human influenza virus HA + H2O -> HA1 + HA2; activity only toward substrates with Arg at the P1 position, only 0.3% and 0.1% activity with t-butyloxycarbonyl-Val-Leu-Lys-4-methylcoumarin 7-amide and Arg-4-methylcoumarin 7-amide, Suc-Ala-Pro-Ala-4-methylcoumarin 7-amide and Suc-Leu-Leu-Val-Leu-4-methylcoumarin 7-amide are no substrates; Pro-Phe-Arg-4-methyl-coumarin 7-amide + H2O -> ? (synthetic substrate, relative activity 3.9%); t-butyloxycarbonyl-Gln-Ala-Arg-4-methyl-coumarin 7-amide + H2O -> ? (synthetic substrate, relative activity 100%); t-butyloxycarbonyl-Gln-Arg-Arg-4-methyl-coumarin 7-amide + H2O -> ? (synthetic substrate, relative activity 26.0%); t-butyloxycarbonyl-Gln-Gly-Arg-4-methyl-coumarin 7-amide + H2O -> ? (synthetic substrate, relative activity 63.3%); t-butyloxycarbonyl-Glu(OBzl)-Ala-Arg-4-methyl-coumarin 7-amide + H2O -> ? (synthetic substrate, relative activity 67.3%); t-butyloxycarbonyl-Glu(OBzl)-Gly-Arg-4-methyl-coumarin 7-amide + H2O -> ? (synthetic substrate, relative activity 26.3%); t-butyloxycarbonyl-Glu-Lys-Lys-4-methyl-coumarin 7-amide + H2O -> ? (synthetic substrate, relative activity 1.6%); t-butyloxycarbonyl-Gly-Lys-Arg-4-methyl-coumarin 7-amide + H2O -> ? (synthetic substrate, relative activity 10.9%); t-butyloxycarbonyl-Ile-Glu-Gly-Arg-4-methyl-coumarin 7-amide + H2O -> ? (synthetic substrate, relative activity 3.5%); t-butyloxycarbonyl-Leu-Arg-Arg-4-methyl-coumarin 7-amide + H2O -> ? (synthetic substrate, relative activity 5.9%); t-butyloxycarbonyl-Leu-Gly-Arg-4-methyl-coumarin 7-amide + H2O -> ? (synthetic substrate, relative activity 30.0%); t-butyloxycarbonyl-Leu-Lys-Arg-4-methyl-coumarin 7-amide + H2O -> ? (synthetic substrate, relative activity 14.4%); t-butyloxycarbonyl-Phe-Ser-Arg-4-methyl-coumarin 7-amide + H2O -> ? (synthetic substrate, relative activity 36.3%); t-butyloxycarbonyl-Val-Pro-Arg-4-methyl-coumarin 7-amide + H2O -> ? (synthetic substrate, relative activity 6.1%)
Inhibitors (-): antipain; Aprotinin; benzamidine; diisopropylfluorophosphate; leupeptin; chymostatin, E64 and pestatin have no effect; mucus protease inhibitor
Specific activity: 3930 µmol/min/mg
Localisation: mast cell
Subunits: tetramer (4 * 32000, SDS-PAGE)
Molecular weight: 32000 Da (4 * 32000, SDS-PAGE); 120000 Da (gel filtration)
pH optimum: 7.5-8
pH range: 6 (no activity below)
Stability: heparin stabilizes the enzyme, retains about 50% activity in a low-salt solution after 2 h incubation at 25°C
Application: medicine (viruses utilizes the enzyme to trigger their infectivity and multiplication in lungs, an inhibitor may regulate the enzyme activity and viral infections in vivo)
Names used: Mast cell tryptase; tryptase

Peng, Q.; McEuen, A.R.; Benyon, R.C.; Walls, A.F. The heterogeneity of mast cell tryptase from human lung and skin. Differences in size, charge and substrate affinity (2003), Eur. J. Biochem., 270, 270-283.
Organisms: Homo sapiens
Protein: human
Substrates and products: Bz-Arg-p-nitroanilide + H2O -> ?; D-Phe-Pip-Arg-p-nitroanilide + H2O -> ?; D-Pro-Phe-Arg-p-nitroanilide + H2O -> ?; D-Val-Leu-Arg-p-nitroanilide + H2O -> ?; Glu-Gly-Arg-p-nitroanilide + H2O -> ?; Glu-Pro-Arg-p-nitroanilide + H2O -> ?; MeOCO-Nle-Gly-Arg-p-nitroanilide + H2O -> ?; little or no reaction with Suc-Ala-Ala-Pro-Phe-p-nitroanilide and MeO-Suc-Arg-Pro-Tyr-p-nitroanilide; Nalpha-benzoyl-DL-arginine-4-nitroanilide + H2O -> ?; tosyl-Gly-Pro-Arg-p-nitroanilide + H2O -> tosyl-Gly-Pro-Arg + p-nitroaniline; tosyl-Gly-Pro-Lys-p-nitroanilide + H2O -> ?; Z-D-Arg-Gly-Arg-p-nitroanilide + H2O -> ?
KM: 0.04 mM for Z-D-Arg-Gly-Arg-p-nitroanilide (pH 7.6, 20°C, isoform L1); 0.15 mM for Z-D-Arg-Gly-Arg-p-nitroanilide (pH 7.6, 20°C, isoform S2); 0.23 mM for Z-D-Arg-Gly-Arg-p-nitroanilide (pH 7.6, 20°C, isoform L2); 0.3 mM for Bz-Arg-p-nitroanilide (pH 7.6, 20°C, isoform L1); 0.35 mM for tosyl-Gly-Pro-Lys-p-nitroanilide (pH 7.6, 20°C, isoform L1); 0.36 mM for Z-D-Arg-Gly-Arg-p-nitroanilide (pH 7.6, 20°C, isoform S1); 0.37 mM for Glu-Pro-Arg-p-nitroanilide (pH 7.6, 20°C, isoform L1); 0.42 mM for Glu-Pro-Arg-p-nitroanilide (pH 7.6, 20°C, isoforms S1 and S2); 0.44 mM for tosyl-Gly-Pro-Lys-p-nitroanilide (pH 7.6, 20°C, isoforms S1 and S2); 0.49 mM for tosyl-Gly-Pro-Lys-p-nitroanilide (pH 7.6, 20°C, isoform L2); 0.58 mM for MeOCO-Nle-Gly-Arg-p-nitroanilide (pH 7.6, 20°C, isoform L1); 0.64 mM for Glu-Pro-Arg-p-nitroanilide (pH 7.6, 20°C, isoform L2); 0.7 mM for D-Phe-Pip-Arg-p-nitroanilide (pH 7.6, 20°C, isoform S1); 0.78 mM for D-Phe-Pip-Arg-p-nitroanilide (pH 7.6, 20°C, isoform L1 and S2); 0.79 mM for D-Phe-Pip-Arg-p-nitroanilide (pH 7.6, 20°C, isoform L2); 0.83 mM for MeOCO-Nle-Gly-Arg-p-nitroanilide (pH 7.6, 20°C, isoform S1); 1.04 mM for MeOCO-Nle-Gly-Arg-p-nitroanilide (pH 7.6, 20°C, isoform L2); 1.12 mM for D-Val-Leu-Arg-p-nitroanilide (pH 7.6, 20°C, isoform L2); 1.16 mM for MeOCO-Nle-Gly-Arg-p-nitroanilide (pH 7.6, 20°C, isoform S2); 1.19 mM for Bz-Arg-p-nitroanilide (pH 7.6, 20°C, isoform L2); 1.41 mM for D-Val-Leu-Arg-p-nitroanilide (pH 7.6, 20°C, isoform S2); 1.64 mM for D-Pro-Phe-Arg-p-nitroanilide (pH 7.6, 20°C, isoform L2); 1.75 mM for D-Pro-Phe-Arg-p-nitroanilide (pH 7.6, 20°C, isoform S2); 2.36 mM for Bz-Arg-p-nitroanilide (pH 7.6, 20°C, isoform S2); 2.59 mM for D-Pro-Phe-Arg-p-nitroanilide (pH 7.6, 20°C, isoform S1); 3.11 mM for D-Val-Leu-Arg-p-nitroanilide (pH 7.6, 20°C, isoform S1); 3.49 mM for D-Val-Leu-Arg-p-nitroanilide (pH 7.6, 20°C, isoform L1); 4.8-5 mM for Bz-Arg-p-nitroanilide (pH 7.6, 20°C, isoform S1); 5.03 mM for Glu-Gly-Arg-p-nitroanilide (pH 7.6, 20°C, isoform L1); 10.5 mM for Glu-Gly-Arg-p-nitroanilide (pH 7.6, 20°C, isoform S1); 13.5 mM for D-Pro-Phe-Arg-p-nitroanilide (pH 7.6, 20°C, isoform L1)
kcat: 0.03-0.55 s-1 for Bz-Arg-p-nitroanilide (pH 7.6, 20°C, isoform S2); 0.833 s-1 for D-Val-Leu-Arg-p-nitroanilide (pH 7.6, 20°C, isoform S2); 1.5 s-1 for Glu-Pro-Arg-p-nitroanilide (pH 7.6, 20°C, isoform L1); 1.66 s-1 for Bz-Arg-p-nitroanilide (pH 7.6, 20°C, isoform L1); 1.7 s-1 for Glu-Pro-Arg-p-nitroanilide (pH 7.6, 20°C, isoform S2); 1.9 s-1 for Z-D-Arg-Gly-Arg-p-nitroanilide (pH 7.6, 20°C, isoform L1); 2.51 s-1 for Bz-Arg-p-nitroanilide (pH 7.6, 20°C, isoform L2); 2.6 s-1 for Glu-Pro-Arg-p-nitroanilide (pH 7.6, 20°C, isoform L2); 2.8 s-1 for D-Pro-Phe-Arg-p-nitroanilide (pH 7.6, 20°C, isoform L2); 2.94 s-1 for Bz-Arg-p-nitroanilide (pH 7.6, 20°C, isoform L1); 3-6 s-1 for Bz-Arg-p-nitroanilide (pH 7.6, 20°C, isoform L2); 3 s-1 for Z-D-Arg-Gly-Arg-p-nitroanilide (pH 7.6, 20°C, isoform L2); 5 s-1 for D-Pro-Phe-Arg-p-nitroanilide (pH 7.6, 20°C, isoform L1); 5.2 s-1 for D-Pro-Phe-Arg-p-nitroanilide (pH 7.6, 20°C, isoform S2); 5.3 s-1 for D-Pro-Phe-Arg-p-nitroanilide (pH 7.6, 20°C, isoform S1); 5.4 s-1 for Z-D-Arg-Gly-Arg-p-nitroanilide (pH 7.6, 20°C, isoform S2); 6.51 s-1 for Bz-Arg-p-nitroanilide (pH 7.6, 20°C, isoform S2); 7.1 s-1 for D-Val-Leu-Arg-p-nitroanilide (pH 7.6, 20°C, isoform L2); 8.9 s-1 for Bz-Arg-p-nitroanilide (pH 7.6, 20°C, isoform S1); 9 s-1 for Glu-Gly-Arg-p-nitroanilide (pH 7.6, 20°C, isoform L1); 10.3 s-1 for Z-D-Arg-Gly-Arg-p-nitroanilide (pH 7.6, 20°C, isoform S1); 15.2 s-1 for MeOCO-Nle-Gly-Arg-p-nitroanilide (pH 7.6, 20°C, isoform L2); 16.3 s-1 for D-Val-Leu-Arg-p-nitroanilide (pH 7.6, 20°C, isoform S2); 21.1 s-1 for D-Val-Leu-Arg-p-nitroanilide (pH 7.6, 20°C, isoform L1); 22.9 s-1 for MeOCO-Nle-Gly-Arg-p-nitroanilide (pH 7.6, 20°C, isoform L1); 24.1 s-1 for D-Phe-Pip-Arg-p-nitroanilide (pH 7.6, 20°C, isoform L2); 27.1 s-1 for D-Phe-Pip-Arg-p-nitroanilide (pH 7.6, 20°C, isoform S2); 27.9 s-1 for tosyl-Gly-Pro-Lys-p-nitroanilide (pH 7.6, 20°C, isoform L2); 30.5 s-1 for MeOCO-Nle-Gly-Arg-p-nitroanilide (pH 7.6, 20°C, isoform S2); 31 s-1 for D-Val-Leu-Arg-p-nitroanilide (pH 7.6, 20°C, isoform S1); 40 s-1 for tosyl-Gly-Pro-Lys-p-nitroanilide (pH 7.6, 20°C, isoform L1); 45.9 s-1 for tosyl-Gly-Pro-Lys-p-nitroanilide (pH 7.6, 20°C, isoform S2); 51 s-1 for D-Phe-Pip-Arg-p-nitroanilide (pH 7.6, 20°C, isoform L1); 56.4 s-1 for Glu-Pro-Arg-p-nitroanilide (pH 7.6, 20°C, isoform L1); 56.9 s-1 for Glu-Pro-Arg-p-nitroanilide (pH 7.6, 20°C, isoform L2); 59.5 s-1 for D-Phe-Pip-Arg-p-nitroanilide (pH 7.6, 20°C, isoform S1); 60.6 s-1 for Glu-Gly-Arg-p-nitroanilide (pH 7.6, 20°C, isoform L1); 75.5 s-1 for tosyl-Gly-Pro-Lys-p-nitroanilide (pH 7.6, 20°C, isoform S1); 183 s-1 for Glu-Gly-Arg-p-nitroanilide (pH 7.6, 20°C, isoform S1); 2628 s-1 for MeOCO-Nle-Gly-Arg-p-nitroanilide (pH 7.6, 20°C, isoform S1); 2630 s-1 for MeOCO-Nle-Gly-Arg-p-nitroanilide (pH 7.6, 20°C, isoform S1)
Localisation: secretory granule
Post-translational modification: glycoprotein
Subunits: oligomer (9-12 * 31000-38000, SDS-PAGE)
Molecular weight: 16000-120000 Da (gel filtration); 29000-40000 Da (immunoreaction); 30000-37000 Da (Western blotting with monoclonal antibody AA5)
pH optimum: 9
pH range: 5.5-10
pI: 5.1 (isoelectric focusing); 5.7 (lung mast cell lysate and lung tryptase, isoelectric focusing); 5.8 (skin mast cell lysate, isoelectric focusing)
Names used: serine protease tryptase

Fiorucci, L.; Erba, F.; Bolognesi, M.; Coletta, M.; Ascoli, F. pH dependence of bovine mast cell tryptase catalytic activity and of its inhibition by 4',6-diamidino-2-phenylindole (1997), FEBS Lett., 408, 85-88.
Organisms: Bos taurus
Protein: bovine
Natural substrates and products: biological functions and true roles of tryptase has not yet been demonstrated
Substrates and products: Boc-Phe-Ser-Arg-methyl-coumarin + H2O -> ? (synthetic substrate)
Inhibitors (-): 4',6-Diamidino-2-phenylindole; benzamidine
Localisation: secretory granule
pH range: 6-9
Names used: bovine mast cell tryptase; tryptase

Stubbs, M.T.; Morenweiser, R.; Sturzebecher, J.; Bauer, M.; Bode, W.; Huber, R.; Piechottka, G.P.; Matschiner, G.; Sommerhoff, C.P.; Fritz, H.; Auerswald, E.A. The three-dimensional structure of recombinant leech-derived tryptase inhibitor in complex with trypsin. Implications for the structure of human mast cell tryptase and its inhibition (1997), J. Biol. Chem., 272, 19931-19937.
Organisms: Homo sapiens
Protein: human
Substrates and products: N-p-tosyl-Gly-Pro-Arg-p-nitroanilide + H2O -> ?
Inhibitors (-): gabexate mesilate; unique tryptase inasmuch as it has no endogenous inhibitors; rLDTI (recombinant leech-derived tryptase inhibitor)
Ki: 0.0000012 mM for rLDT1 (pH 7.6, 25°C)
Localisation: secretory granule
Subunits: homotetramer
Names used: human mast cell tryptase

Huang, C.; Li, L.; Krilis, S.A.; Chanasyk, K.; Tang, Y.; Li, Z.; Hunt, J.E.; Stevens, R.L. Human tryptases alpha and beta/II are functionally distinct due, in part, to a single amino acid difference in one of the surface loops that forms the substrate-binding cleft (1999), J. Biol. Chem., 274, 19670-19676.
Organisms: Homo sapiens
Protein: human
Substrates and products: fibrinogen + H2O -> fibrinogen fragments; Ile-Phe-Lys-p-nitroanilide, N-acetyl-Ile-Glu-Ala-Arg-p-nitroanilide, N-benzoyl-Arg-p-nitroanilide, N-benzoyl-Ile-Glu-Gly-Arg-p-nitroanilide, N-benzoyl-Phe-Val-Arg-p-nitroanilide, or N-benzoyl-Pro-Phe-Arg-p-nitroanilide are no substrates; N-p-tosyl-Gly-Pro-Arg-p-nitroanilide + H2O -> ? (synthetic peptide substrate, mutant enzyme, expressed in insect cells); N-p-tosyl-Gly-Pro-Lys-p-nitroanilide + H2O -> ?
Inhibitors (-): diisopropylfluorophosphate
KM: 0.049 mM for N-p-tosyl-Gly-Pro-Arg-p-nitroanilide (pH 7.4, 37°C, tryptase beta/II); 0.12 mM for N-p-tosyl-Gly-Pro-Arg-p-nitroanilide (pH 7.4, 37°C, D215G mutant)
kcat: 1.9 s-1 for N-p-tosyl-Gly-Pro-Arg-p-nitroanilide (pH 7.4, 37°C, D215G mutant); 21 s-1 for N-p-tosyl-Gly-Pro-Arg-p-nitroanilide (pH 7.4, 37°C, tryptase beta/II)
Variants: D215G (site-directed mutagenesis, derivative of tryptase alpha and beta/II); R3Q (site-directed mutagenesis, derivative of tryptase beta/II)
Cloning: tryptases alpha and beta/II cDNA cloned and expressed in baculovirus-infected high five TM insect cells
Purification: recombinant tryptases alpha and beta/II
Application: medicine (potent and selective inhibitor of tryptase will be an essential tool to determine the role of tryptase in inflammation and other processes, tryptase plays a role in asthma and other allergic and inflammatory skin diseases like psoriasis and atopic dermatitis)
Names used: human tryptase alpha; human tryptase beta/2

Huang, C.; De Sanctis, G.T.; O'Brien, P.J.; Mizgerd, J.P.; Friend, D.S.; Drazen, J.M.; Brass, L.F.; Stevens, R.L. Evaluation of the substrate specificity of human mast cell tryptase beta I and demonstration of its importance in bacterial infections of the lung (2001), J. Biol. Chem., 276, 26276-26284.
Organisms: Homo sapiens, Mus musculus
Protein: human [Homo sapiens]; mouse [Mus musculus]
Application: medicine (important in bacterial infections of the lung) [Homo sapiens]
Names used: human mast cell tryptase beta I [Homo sapiens]; mMCP-6 [Mus musculus]

Harris, J.L.; Niles, A.; Burdick, K.; Maffitt, M.; Backes, B.J.; Ellman, J.A.; Kuntz, I.; Haak-Frendscho, M.; Craik, C.S. Definition of the extended substrate specificity determinants for b-tryptases I and II (2001), J. Biol. Chem., 276, 34941-34947.
Organisms: Homo sapiens
Protein: human
Natural substrates and products: currently unknown whether tryptases perform redundant or unique functions in vivo
Substrates and products: Ac-PANKAAC + H2O -> Ac-PANK + Ala-Ala-Cys (betaI and betaII tryptase); Ac-PRNKAAC + H2O -> Ac-PRNK + Ala-Ala-Cys (betaI and betaII tryptase); Ac-PRNRAAC + H2O -> Ac-PRNR + Ala-Ala-Cys (betaI and betaII tryptase); Ac-PRTKAAC + H2O -> Ac-PRTK + Ala-Ala-Cys (betaI and betaII tryptase); tryptases betaI and betaII have a strict preference for cleavage after the basic amino acids, lysine and arginine, with only a slight preference for lysine over arginine, prefernce for proline at P4, preference for arginine or lysine at P3 and P2, these enzymes are not controlled by blood plasma proteinase inhibitors and only cleave a few physiological substrates in vitro
Inhibitors (-): acetyl-PRNK-chloromethylketone
KM: 0.0089 mM for Ac-PRNK-AAC (pH 7.5, 30°C, betaII tryptase); 0.0145 mM for Ac-PRNK-AAC (pH 7.5, 30°C, betaI tryptase); 0.0147 mM for Ac-PRTK-AAC (pH 7.5, 30°C, betaII tryptase); 0.0165 mM for Ac-PRNR-AAC (pH 7.5, 30°C, betaII tryptase); 0.0186 mM for Ac-PRNR-AAC (pH 7.5, 30°C, betaI tryptase); 0.0234 mM for Ac-PRTK-AAC (pH 7.5, 30°C, betaI tryptase); 0.1105 mM for Ac-PANK-AAC (pH 7.5, 30°C, betaII tryptase); 0.1333 mM for Ac-PANK-AAC (pH 7.5, 30°C, betaI tryptase)
kcat: 0.97 s-1 for Ac-PRNK-AAC (pH 7.5, 30°C, betaII tryptase); 0.99 s-1 for Ac-PRNK-AAC (pH 7.5, 30°C, betaI tryptase); 0.99 s-1 for Ac-PRTK-AAC (pH 7.5, 30°C, betaI tryptase); 1.1 s-1 for Ac-PANK-AAC (pH 7.5, 30°C, betaI tryptase); 1.1 s-1 for Ac-PRTK-AAC (pH 7.5, 30°C, betaII tryptase); 3.5 s-1 for Ac-PANK-AAC (pH 7.5, 30°C, betaII tryptase); 3.8 s-1 for Ac-PRNR-AAC (pH 7.5, 30°C, betaI tryptase); 21.75 s-1 for Ac-PRNR-AAC (pH 7.5, 30°C, betaII tryptase); 21.8 s-1 for Ac-PRNR-AAC (pH 7.5, 30°C, betaII tryptase)
Localisation: secretory granule
Subunits: tetramer
Cloning: tryptases betaI and betaII heterolougously expressed in the yeast Pichia pastoris
Purification: recombinant tryptases betaI and betaII
Application: medicine (tryptase is a potent activator of pro-uPA, the zymogen form of a protease asociated with tumor metastasis and invasion, viable drug target to create therapeutically useful inhibitors)
Names used: beta tryptase I; beta tryptase II

Combrink, K.D.; Guelgeze, H.B.; Meanwell, N.A.; Pearce, B.C.; Zulan, P.; Bisacchi, G.S.; Roberts, D.G.; Stanley, P.; Seiler, S.M. 1,2-Benzisothiazol-3-one 1,1-dioxide inhibitors of human mast cell tryptase (1998), J. Med. Chem., 41, 4854-4860.
Organisms: Homo sapiens
Protein: human
Inhibitors (-): 1,1-dioxido-3-oxo-1,2-benzisothiazol-2(3H)-yl-methyl 4-[[(phenylmethoxy)carbonyl]amino]-benzoate; 1,1-dioxido-3-oxo-1,2-benzisothiazol-2(3H)-yl-methyl 5-[[(phenylmethoxy)carbonyl]amino]-pentanoate; 1,1-dioxido-3-oxo-1,2-benzisothiazol-2(3H)-yl-methyl N-[(phenylmethoxy)carbonyl]-beta-alanate; 1,2-benzisothiazol-3-one 1,1-dioxide
Localisation: secretory granule
Stability: stabilized by heparin proteoglycans
Application: medicine (potent and selective inhibitor of tryptase will be an essential tool to determine the role of tryptase in inflammation and other processes, tryptase plays a role in asthma and other allergic and inflammatory skin diseases like psoriasis and atopic dermatitis)
Names used: human mast cell tryptase

Costanzo, M.J.; Yabut, S.C.; Almond, H.R., Jr.; Andrade-Gordon, P.; Corcoran, T.W.; De Garavilla, L.; Kauffman, J.A.; Abraham, W.M.; Recacha, R.; Chattopadhyay, D.; Maryanoff, B.E. Potent, small-molecule inhibitors of human mast cell tryptase. Antiasthmatic action of a dipeptide-based transition-state analogue containing a benzothiazole ketone (2003), J. Med. Chem., 46, 3865-3876.
Organisms: Homo sapiens
Protein: human
Inhibitors (-): (2S)-1-acetyl-N-[4-[(aminoiminomethyl)amino]-1-(2-benzothiazolylcarbonyl)butyl]-2,5-dihydro-1H-pyrrole-2-carboxamide; (2S)-1-acetyl-N-[4-[(aminoiminomethyl)amino]-1-(2-benzothiazolylcarbonyl)butyl]-2-azetidinearboxamide; (2S)-1-acetyl-N-[4-[(aminoiminomethyl)amino]-1-(2-benzothiazolylcarbonyl)butyl]-2-pyrrolidinecarboxamide; (2S)-2-acetylamino-N-[4-[(aminoiminomethyl)amino]-1-(2-benzothiazolylcarbonyl)butyl]-4-methylpentanamide; CRA-2059; RWJ-56423
Ki: 0.00000062 mM for CRA-2059 (pH 8.0, 25°C, tryptase-beta); 0.000001 mM for RWJ-56423 (pH 7.4, 37°C)
Names used: human mast cell tryptase

Marquardt, U.; Zettl, F.; Huber, R.; Bode, W.; Sommerhoff, C. The crystal structure of human alpha1-tryptase reveals a blocked substrate-binding region (2002), J. Mol. Biol., 321, 491-502.
Organisms: Homo sapiens
Protein: human
Substrates and products: unlike beta-tryptases, alpha-tryptases apparently are proteolytically inactive
Localisation: secretory granule
Subunits: tetramer (alpha1-tryptase)
Molecular weight: 120000 Da (alpha1-tryptase, X-ray exposure)
Stability: mature alpha1-tryptase does not require heparin-binding for stability
Crystal structure: 2.2 A crystal structure of mature alpha1-tryptase, crytallized by vapor diffusion method, space group P2(1)2(1)2(1), with unit cell dimensions of a = 91.44 A, b = 110.69 A, c = 130.09 A
Cloning: expressed in Pichia pastoris yeast system pPICZa
Purification: recombinant alpha1-tryptase
Names used: alpha 1-tryptase

Qian, X.; Zheng, B.; Burke, B.; Saindane, M.T.; Kronenthal, D.R. A stereoselective synthesis of BMS-262084, an azetidinone-based tryptase inhibitor (2002), J. Org. Chem., 67, 3595-3600.
Organisms: Homo sapiens
Inhibitors (-): BMS-262084
Application: medicine development of tryptase inhibitors for the treatment of asthma
Organism: human

Mori, S.; Itoh, Y.; Shinohata, R.; Sendo, T.; Oishi, R.; Nishibori, M. Nafamostat mesilate is an extremely potent inhibitor of human tryptase (2003), J. Pharm. Sci., 92, 420-423.
Organisms: Homo sapiens
Protein: human
Inhibitors (-): 6-amidino-2-naphthyl p-guanidinobenzoate dimethane sulfonate (nafamostat mesilate); gabexate mesilate
Ki: 0.0000000953 mM for 6-amidino-2-naphthyl p-guanidinobenzoate dimethane sulfonate (pH 7.8, 37°C); 0.0000951 mM for gabexate mesilate (pH 7.8, 37°C)

Pereira, P.J.B.; Bergner, A.; Macedo-Ribeiro, S.; Huber, R.; Matschiner, G.; Fritz, H.; Sommerhoff, C.P.; Bode, W. Human b-tryptase is a ring-like tetramer with active sites facing a central pore (1998), Nature, 392, 306-311.
Organisms: Homo sapiens
Protein: human
Substrates and products: fibrinogen + H2O -> fibrinogen fragments; 4 closely related isoenzymes, tryptase alpha, I tryptase, tryptase II/beta and III tryptase, preferentially cleaves peptide substrates carboxy-terminal to arginine and lysine residues, hydrolyses bronchodilatatory neuropeptides, vasoactive intestinal peptide and peptide histidine methionine in vitro, cleaves fibrinogen and fibronectin inactivating, and activating the zymogens of stromelysin-1 and urokinase-type plasminogen activator
Inhibitors (-): LDTI (only naturally occuring inhibitor, leech-derived tryptase inhibitor)
Localisation: secretory granule
Subunits: tetramer
Stability: stabilized by heparin proteoglycans
Crystal structure: 3A crystal structure in a complex with 4-amidinophenyl pyruvic acid, large crystals of the tetragonal space group P4(1) with cell axes a = b = 82.93 A
Application: medicine (potent and selective inhibitor of tryptase will be an essential tool to determine the role of tryptase in inflammation and other processes, tryptase plays a role in asthma and other allergic and inflammatory skin diseases like psoriasis and atopic dermatitis)
Names used: human beta-tryptase

Sommerhoff, C.P.; Bode, W.; Pereira, P.J.; Stubbs, M.T.; Stuerzebecher, J.; Piechottka, G.P.; Matschiner, G.; Bergner, A. The structure of the human betaII-tryptase tetramer: fo(u)r better or worse (1999), Proc. Natl. Acad. Sci. USA, 96, 10984-10991.
Organisms: Homo sapiens
Protein: human
Subunits: tetramer (beta/II tryptase)
Stability: stabilized by heparin proteoglycans
Crystal structure: 3-A crystal structure of beta/II-tryptase
Application: medicine (potent and selective inhibitor of tryptase will be an essential tool to determine the role of tryptase in inflammation and other processes, tryptase plays a role in asthma and other allergic and inflammatory skin diseases like psoriasis and atopic dermatitis)
Names used: human betaII-tryptase